Methylcholanthrene
Rattus, Comparative Toxicogenomics Database, MeSH D008748

Methylcholanthrene results in increased expression of protein:
- CYP1A, GSTA1, GSTA2, GSTA3 (PMID 9630845)
